wwtr1 (ZFIN:ZDB-GENE-051101-1)
Organism: Danio rerio
Type: Gene Ontology causal activity model

Annotated activities:
- wwtr1 acts causally upstream of or within epithelial cell fate commitment [PMID 26248207]
- wwtr1 acts causally upstream of or within skeletal system development [PMID 16099986]
- wwtr1 acts causally upstream of or within kidney development [PMID 17636028]
- wwtr1 acts causally upstream of or within ventricular trabecula myocardium morphogenesis [PMID 29773645]
- wwtr1 acts causally upstream of or within anterior/posterior pattern specification involved in pronephros development [PMID 26248207]
- wwtr1 acts causally upstream of or within chorion micropyle formation [PMID 30327325]
- wwtr1 acts causally upstream of or within retinal pigment epithelium development [PMID 26209646]
- wwtr1 acts causally upstream of or within negative regulation of retinoic acid receptor signaling pathway [PMID 26248207]